tRNA (cytidine(34)-2'-O)-methyltransferase (gene TRML, UniProt C7BSD3, HMDBP12078); also called tRNA (cytidine/uridine-2'-O-)-methyltransferase TrmL

Organism: Photorhabdus asymbiotica subsp. asymbiotica ATCC 43949
EC: 2.1.1.207
Specific function: Methylates the ribose at the nucleotide 34 wobble position in the two leucyl isoacceptors tRNA(Leu)(CmAA) and tRNA(Leu)(cmnm5UmAA). Catalyzes the methyl transfer from S-adenosyl-L-methionine to the 2'-OH of the wobble nucleotide.
Domains: SpoU_methylase (PF00588)

Associated metabolites
2'-O-Methylcytidine

Gene Ontology
Cellular component: cytoplasm
Molecular function: RNA binding; S-adenosylmethionine-dependent methyltransferase activity; tRNA methyltransferase activity

References
PMID 19583835